3-Oxovalproic acid
KEGG compound C16652
Also called: 2-n-Propyl-3-oxopentanoic acid; 3-Keto-VPA

Properties:
Formula: C8H14O3
Exact mass: 158.0943
Mol weight: 158.19

Reactions:
3-Hydroxyvalproic acid <=> 3-Oxovalproic acid (R08335)

Pathways:
Drug metabolism - cytochrome P450 (map00982)

Classification:
Lipids > FA  Fatty acyls > FA01 Fatty Acids and Conjugates > FA0102 Branched fatty acids

Cross-references:
CAS: 60113-81-7
PubChem: 51090976
ChEBI: 80638
J-GLOBAL: J415.931D
